CASZ1: innate immunity interactions
Curated in InnateDB. Organism: Homo sapiens.

- APP physically associates with CASZ1 (physical association). protein array, PMID 21832049